OR14K1 (olfactory receptor, family 14, subfamily K, member 1)
Signalling relations curated in SPIKE. Organism: Homo sapiens.

Member of: Olfactory receptors-F14 (family)